XMP biosynthesis via salvage pathway in Latilactobacillus sakei subsp. sakei (strain 23K) (Lactobacillus sakei subsp. sakei)

Class: Purine metabolism

Sub-pathway: XMP from xanthine
Step 1 of 1: Xanthine phosphoribosyltransferase, gene xpt (LCA_1557), UniProt Q38VB9, EC 2.4.2.22
  XMP + diphosphate = xanthine + 5-phospho-alpha-D-ribose 1-diphosphate [RHEA:10800]
  Location: Cytoplasm
  Function: Converts the preformed base xanthine, a product of nucleic acid breakdown, to xanthosine 5'-monophosphate (XMP), so it can be reused for RNA or DNA synthesis.
  Evidence for the pathway: by sequence model
